Pentose phosphate pathway in Streptococcus pneumoniae (strain P1031)

Class: Carbohydrate degradation

Sub-pathway: D-ribose 5-phosphate from D-ribulose 5-phosphate (non-oxidative stage)
Step 1 of 1: Ribose-5-phosphate isomerase A, gene rpiA (SPP_0834), UniProt C1CJR7, EC 5.3.1.6
  aldehydo-D-ribose 5-phosphate = D-ribulose 5-phosphate [RHEA:14657]
  Evidence for the pathway: by sequence model
